Pathway figure: O-GlcNAcylation process
Paper: Writing and erasing O-GlcNAc from target proteins in cells. Yun Ge, et al. Biochem Soc Trans. ;49(6):2891-2901. PMC9636564, F1
Automatic matches of the figure's words to Homo sapiens gene names (unchecked): AZU1, HDLBP, SLBP, STAM2, HEBP1, OGT, EOGT, POMGNT1, POMGNT2, OGA

Caption: The hexosamine biosynthetic pathway (HBP) starts from taking up glucose (Glc) and generates the high-energy end product UDP-GlcNAc by integrating molecules from multiple metabolic pathways. OGT transfers GlcNAc to Ser/Thr residues on substrate proteins, which can be removed by OGA. Inhibitors targeting GFAT, OGT and OGA, as well as genetic knockdown/knockout approaches are applied to perturbing the O-GlcNAc cycling process globally.
